Analysis of candidate genes using MapMan
Comparative Transcriptome Reveals Benzenoid Biosynthesis Regulation as Inducer of Floral Scent in the Woody Plant Prunus mume. Kai Zhao, et al. Front Plant Sci. 2017;8:319. PMC5345196, F4

Analysis of candidate genes using MapMan. Metabolism Overview revealed candidate genes assigned to 16 processes: cell wall metabolism, minor carbohydrate metabolism, starch metabolism, sugar metabolism, photosynthesis including light reactions, tetrapyrrole, Calvin Cycle, and photorespiration, glycolysis, metabolism, TCA Cycle, oxidative pentose phosphate pathway, mitochondrial electron transport, amino acid biosynthesis, nucleotide metabolism, lipid metabolism, and secondary metabolism. The blue diamonds mean up-regulated, otherwise in the red.

Automatic matches of the figure's words to Homo sapiens gene names (unchecked): TNFSF14, NR4A3, NBL1, ABL2, RERE, PHEX, INIP, KAT5, METTL8, ITFG1, TIPRL
